Warfarin
Mus musculus domesticus, Comparative Toxicogenomics Database, MeSH D014859

Interactions in context:
- VKORC1 gene mutant form results in decreased susceptibility to Warfarin (PMID 15879509)
- VKORC1 gene SNP affects the susceptibility to Warfarin (PMID 17009238)
- VKORC1 protein SNP affects the metabolism of Warfarin (PMID 17009238)
